Ortholog: Poxviridae scaffold protein D13
KEGG ortholog K25972
Symbol: D13L

Pathways:
Virion - Orthopoxvirus (map03268)
